AR-9281
Type: synthetic organic

Targets:
- epoxide hydrolase 2 [Ephx2] (inhibitor, inhibition; pIC50 8.8; mouse; PMID 34218083)
- epoxide hydrolase 2 [EPHX2] (inhibitor, inhibition; pIC50 8.1; human; PMID 32787085)
- epoxide hydrolase 2 [EPHX2] (inhibitor, inhibition; pIC50 8.1; human; PMID 16870439)